Bhattacharya2014 - A mathematical model of the sterol regulatory element binding protein 2 cholesterol biosynthesis pathway (BioModels BIOMD0000000890)

Organism: Homo sapiens
Publication: PMID 24444765
Annotated as: NCIT:C17207, NCIT:C21050

This is a deterministic nonlinear ordinary differential equation mathematical model of the sterol regulatory element binding protein 2 (SREBP-2) cholesterol genetic regulatory pathway in a hepatocyte.

Compartments: compartment (size 1) CL:0000182

Species
- m: initial 3.65e-08; NCIT:C54701
- h: initial 1.1e-05; NCIT:C54701
- c: initial 0.023; CHEBI:16113

Reactions
1. HMGCR_Transcription (transcription): (nothing) => m
   modifier: c (lowers the rate)
   rate = compartment * Function_for_HMGCR_Transcription(mu_m, kappa_m, c, kappa_c, y, x)
2. HMGCR_mRNA_Degradation (degradation): m => (nothing)
   rate = compartment * delta_m * m
3. HMGCR_Translation (translation): (nothing) => h
   modifier: m (raises the rate)
   rate = compartment * Function_for_HMGCR_Translation(m)
4. HMGCR_Degradation (degradation): h => (nothing)
   rate = compartment * delta_h * h
5. Cholesterol_Synthesis: (nothing) => c
   modifier: h (raises the rate)
   rate = compartment * Function_for_Cholesterol_Synthesis(mu_c, h)
   GO:0006695
6. Cholesterol_Utilisation: c => (nothing)
   rate = compartment * delta_c * c

Rules and equations
- HMGCR_Rescaled = h / 0.001
- mRNA_Rescaled = m / 2e-06

Functions
- Function_for_HMGCR_Translation(m) = m
- Function_for_HMGCR_Transcription(mu_m, kappa_m, c, kappa_c, y, x) = mu_m / (1 + (kappa_m * (1 + (c / kappa_c)^y))^x)
- Function_for_Cholesterol_Synthesis(mu_c, h) = mu_c * h

Parameters
mu_c = 0.462; mu_m = 1.9e-10; delta_m = 0.00135; delta_h = 0.00193; delta_c = 0.0036; kappa_m = 0.0001; kappa_c = 0.001; x = 3; y = 4